Glyoxylate Biosynthesis in Helicobacter pylori 26695
Subsystem of iIT341, a genome-scale metabolic model of Helicobacter pylori 26695. It holds 6 reactions and 4 genes.

- 4 Hydroxy 2 oxoglutarate ⇌ Glyoxylate + Pyruvate in the cytosol. 2-dehydro-3-deoxy-phosphogluconate aldolase (EC 4.1.3.16, 4.1.3.42), encoded by HP1099.
- 2-Oxoglutarate + L erythro 4 Hydroxyglutamate → 4 Hydroxy 2 oxoglutarate + L-Glutamate in the cytosol. L erythro 4 Hydroxyglutamate2 oxoglutarate aminotransferase (EC 2.6.1.23), encoded by HP0672.
- L 1 Pyrroline 3 hydroxy 5 carboxylate + 2 H+ + Nicotinamide adenine dinucleotide - reduced → Trans 4 Hydroxy L proline + Nicotinamide adenine dinucleotide in the cytosol. L hydroxyproline reductase  NAD (EC 1.5.1.2, 1.5.1.12), encoded by HP1158.
- Trans 4 Hydroxy L proline + Nicotinamide adenine dinucleotide → L 1 Pyrroline 3 hydroxy 5 carboxylate + 2 H+ + Nicotinamide adenine dinucleotide - reduced in the cytosol. Trans-4-Hydroxy-L-proline:NAD+ 5-oxidoreductase Arginine and proline metabolism EC:1.5.1.2 (EC 1.5.1.12), encoded by HP0056.
- L 1 Pyrroline 3 hydroxy 5 carboxylate + 2 H2O + Nicotinamide adenine dinucleotide → L erythro 4 Hydroxyglutamate + H+ + Nicotinamide adenine dinucleotide - reduced in the cytosol. L-1-pyrroline-3-hydroxy-5-carboxylate dehydrogenase (EC 1.5.1.12, 1.2.1.88), encoded by HP0056.
- L 1 Pyrroline 3 hydroxy 5 carboxylate + H2O + H+ ⇌ L 4 Hydroxyglutamate semialdehyde in the cytosol. PHCHGS, no gene assigned.